Pathway: AMP biosynthesis via de novo pathway
Organism: Sordaria macrospora (strain ATCC MYA-333 / DSM 997 / K(L3346) / K-hell)

Class: Purine metabolism

Sub-pathway: AMP from IMP
Step 1 of 2: Adenylosuccinate synthetase, gene SMAC_09309, UniProt D1ZRH0, EC 6.3.4.4
  IMP + L-aspartate + GTP = N(6)-(1,2-dicarboxyethyl)-AMP + GDP + phosphate + 2 H(+) [RHEA:15753]
  Cofactors: Mg(2+)
  Location: Cytoplasm
  Function: Plays an important role in the de novo pathway and in the salvage pathway of purine nucleotide biosynthesis. Catalyzes the first committed step in the biosynthesis of AMP from IMP (By similarity).
  Evidence for the pathway: by sequence model
